2-deoxy-D-ribose 1-phosphate degradation in Haloquadratum walsbyi (strain DSM 16790 / HBSQ001)

Class: Carbohydrate degradation

Sub-pathway: D-glyceraldehyde 3-phosphate and acetaldehyde from 2-deoxy-alpha-D-ribose 1-phosphate
Step 2 of 2: Deoxyribose-phosphate aldolase, gene deoC (HQ_3205A), UniProt Q18FF3, EC 4.1.2.4
  2-deoxy-D-ribose 5-phosphate = D-glyceraldehyde 3-phosphate + acetaldehyde [RHEA:12821]
  Location: Cytoplasm
  Evidence for the pathway: by sequence model
